One subsystem of OptFlux repository model iWV1314, a genome-scale metabolic model of an organism that the file does not name: 37 reactions and 27 genes.

reaction | equation | compartment | EC | gene rule | PMID
D-ribulokinase | ATP_C10H16N5O13P3 + L-ribulose_C5H10O5 -> L-ribulose 5-phosphate_C5H11O8P + ADP_C10H15N5O10P2 | cytosol | 2.7.1.16 | AO090206000019 | -
L-ribulose-5-phosphate 4-epimerase | L-ribulose 5-phosphate_C5H11O8P <-> D-xylulose 5-phosphate_C5H11O8P | cytosol | 5.1.3.4 | AO090026000216 | -
L-ribulose-5-phosphate 4-epimerase | L-ribulose 5-phosphate_C5H11O8P <-> D-xylulose 5-phosphate_C5H11O8P | cytosol | 5.1.3.4 | AO090701000461 | -
L-ribulose-5-phosphate 4-epimerase | L-ribulose 5-phosphate_C5H11O8P <-> D-xylulose 5-phosphate_C5H11O8P | cytosol | 5.1.3.4 | AO090009000063 | -
Transketolase | formaldehyde_CH2O + D-xylulose 5-phosphate_C5H11O8P <-> D-glyceraldehyde 3-phosphate_C3H7O6P + glycerone_C3H6O3 | cytosol | 2.2.1.3 | AO090012000526 | -
Transketolase | formaldehyde_CH2O + D-xylulose 5-phosphate_C5H11O8P <-> D-glyceraldehyde 3-phosphate_C3H7O6P + glycerone_C3H6O3 | cytosol | 2.2.1.3 | AO090023000345 | -
Transketolase | formaldehyde_CH2O + D-xylulose 5-phosphate_C5H11O8P <-> D-glyceraldehyde 3-phosphate_C3H7O6P + glycerone_C3H6O3 | cytosol | 2.2.1.3 | AO090001000322 | -
D-ribulokinase | ATP_C10H16N5O13P3 + L-ribulose_C5H10O5 -> L-ribulose 5-phosphate_C5H11O8P + ADP_C10H15N5O10P2 | cytosol | 2.7.1.16 | AO090020000646 | -
D-ribulokinase | D-ribulose_C5H10O5 + ATP_C10H16N5O13P3 -> D-ribulose 5-phosphate_C5H11O8P + ADP_C10H15N5O10P2 | cytosol | 2.7.1.47 | AO090206000019 | -
D-ribulokinase | D-ribulose_C5H10O5 + ATP_C10H16N5O13P3 -> D-ribulose 5-phosphate_C5H11O8P + ADP_C10H15N5O10P2 | cytosol | 2.7.1.47 | AO090020000646 | -
L-xylulose reductase | L-xylulose_C5H10O5 + NADPH_C21H30N7O17P3 <-> xylitol_C5H12O5 + NADP(+)_C21H28N7O17P3 | cytosol | 1.1.1.10 | AO090012000287 | -
L-xylulose reductase | L-xylulose_C5H10O5 + NADPH_C21H30N7O17P3 <-> xylitol_C5H12O5 + NADP(+)_C21H28N7O17P3 | cytosol | 1.1.1.10 | AO090020000558 | -
L-xylulose reductase | L-xylulose_C5H10O5 + NADPH_C21H30N7O17P3 <-> xylitol_C5H12O5 + NADP(+)_C21H28N7O17P3 | cytosol | 1.1.1.10 | AO090103000206 | -
Xylose reductase | NADPH_C21H30N7O17P3 + D-xylose_C5H10O5 <-> xylitol_C5H12O5 + NADP(+)_C21H28N7O17P3 | cytosol | 1.1.1.21 | AO090023000264 | -
Xylose reductase | NADPH_C21H30N7O17P3 + D-xylose_C5H10O5 <-> xylitol_C5H12O5 + NADP(+)_C21H28N7O17P3 | cytosol | 1.1.1.21 | AO090003000859 | -
D-Arabinose 1-dehydrogenase (NAD(P)) | D-arabinose_C5H10O5 + NADP(+)_C21H28N7O17P3 -> D-arabinono-1,4-lactone_C5H8O5 + NADPH_C21H30N7O17P3 | cytosol | 1.1.1.117 | AO090009000563 | -
Xylose reductase | D-arabinose_C5H10O5 + NADPH_C21H30N7O17P3 -> NADP(+)_C21H28N7O17P3 + D-arabinitol_C5H12O5 | cytosol | 1.1.1.21 | AO090023000264 | -
D-arabinitol 4-dehydrogenase | D-arabinitol_C5H12O5 + NAD(+)_C21H27N7O14P2 <-> NADH_C21H29N7O14P2 + D-xylulose_C5H10O5 | cytosol | 1.1.1.11 | AO090005001078 | -
Xylitol dehydrogenase | NADH_C21H29N7O14P2 + D-xylulose_C5H10O5 <-> xylitol_C5H12O5 + NAD(+)_C21H27N7O14P2 | cytosol | 1.1.1.9 | AO090020000676 | -
Xylitol dehydrogenase | NADH_C21H29N7O14P2 + D-xylulose_C5H10O5 <-> xylitol_C5H12O5 + NAD(+)_C21H27N7O14P2 | cytosol | 1.1.1.9 | AO090103000393 | -
Xylitol dehydrogenase | NADH_C21H29N7O14P2 + D-xylulose_C5H10O5 <-> xylitol_C5H12O5 + NAD(+)_C21H27N7O14P2 | cytosol | 1.1.1.9 | AO090020000635 | -
D-arabinitol 4-dehydrogenase | D-arabinitol_C5H12O5 + NAD(+)_C21H27N7O14P2 <-> NADH_C21H29N7O14P2 + D-xylulose_C5H10O5 | cytosol | 1.1.1.11 | AO090009000575 | -
D-arabinitol 4-dehydrogenase | L-arabinitol_C5H12O5 + NAD(+)_C21H27N7O14P2 <-> NADH_C21H29N7O14P2 + L-xylulose_C5H10O5 | cytosol | 1.1.1.12 | AO090009000575 | -
D-arabinitol 4-dehydrogenase | L-arabinitol_C5H12O5 + NAD(+)_C21H27N7O14P2 <-> NADH_C21H29N7O14P2 + L-xylulose_C5H10O5 | cytosol | 1.1.1.12 | AO090005001078 | -
D-arabinitol 4-dehydrogenase | L-arabinitol_C5H12O5 + NAD(+)_C21H27N7O14P2 <-> NADH_C21H29N7O14P2 + L-xylulose_C5H10O5 | cytosol | 1.1.1.12 | AO090023000346 | -
D-arabinitol 4-dehydrogenase | D-arabinitol_C5H12O5 + NAD(+)_C21H27N7O14P2 <-> NADH_C21H29N7O14P2 + D-xylulose_C5H10O5 | cytosol | 1.1.1.11 | AO090023000346 | -
D-xylulose kinase | D-xylulose_C5H10O5 + ATP_C10H16N5O13P3 -> D-xylulose 5-phosphate_C5H11O8P + ADP_C10H15N5O10P2 | cytosol | 2.7.1.17 | AO090020000603 | -
D-Arabinose 1-dehydrogenase (NAD(P)) | D-arabinose_C5H10O5 + NAD(+)_C21H27N7O14P2 -> NADH_C21H29N7O14P2 + D-arabinono-1,4-lactone_C5H8O5 | cytosol | 1.1.1.117 | AO090011000614 | -
Formaldehyde dehydrogenase | H2O_H2O + formaldehyde_CH2O + NAD(+)_C21H27N7O14P2 -> NADH_C21H29N7O14P2 + formate_CH2O2 | cytosol | 1.2.1.46 | AO090308000002 | -
Formaldehyde dehydrogenase | H2O_H2O + formaldehyde_CH2O + NAD(+)_C21H27N7O14P2 -> NADH_C21H29N7O14P2 + formate_CH2O2 | cytosol | 1.2.1.46 | AO090701000508 | -
Aldehyde reductase | D-arabinose_C5H10O5 + NADPH_C21H30N7O17P3 -> NADP(+)_C21H28N7O17P3 + D-arabinitol_C5H12O5 | cytosol | 1.1.1.21 | AO090023000394 | -
Aldehyde reductase | D-arabinose_C5H10O5 + NADPH_C21H30N7O17P3 -> NADP(+)_C21H28N7O17P3 + D-arabinitol_C5H12O5 | cytosol | 1.1.1.21 | AO090012000869 | -
Aldehyde reductase | L-arabinose_C5H10O5 + NADPH_C21H30N7O17P3 -> L-arabinitol_C5H12O5 + NADP(+)_C21H28N7O17P3 | cytosol | 1.1.1.21 | AO090023000394 | -
Xylose reductase | L-arabinose_C5H10O5 + NADPH_C21H30N7O17P3 -> L-arabinitol_C5H12O5 + NADP(+)_C21H28N7O17P3 | cytosol | 1.1.1.21 | AO090023000264 | -
Aldehyde reductase | L-arabinose_C5H10O5 + NADPH_C21H30N7O17P3 -> L-arabinitol_C5H12O5 + NADP(+)_C21H28N7O17P3 | cytosol | 1.1.1.21 | AO090012000869 | -
Aldehyde reductase | D-arabinose_C5H10O5 + NADPH_C21H30N7O17P3 -> NADP(+)_C21H28N7O17P3 + D-arabinitol_C5H12O5 | cytosol | 1.1.1.21 | AO090020000624 | -
Aldehyde reductase | L-arabinose_C5H10O5 + NADPH_C21H30N7O17P3 -> L-arabinitol_C5H12O5 + NADP(+)_C21H28N7O17P3 | cytosol | 1.1.1.21 | AO090020000624 | -

Genes: AO090012000287, AO090020000558, AO090020000676, AO090103000393, AO090103000206, AO090020000635, AO090005001078, AO090009000575, AO090023000264, AO090003000859, AO090023000346, AO090026000216, AO090701000461, AO090206000019, AO090009000063, AO090020000646, AO090023000394, AO090012000869, AO090020000624, AO090011000614, AO090009000563, AO090020000603, AO090012000526, AO090023000345, AO090001000322, AO090308000002, AO090701000508

Subsystem: L-Arabinose/Arabitol and D-Xylose/D,L-Xylulose/Xylitol metabolism